EC 2.1.1.19: trimethylsulfonium-tetrahydrofolate N-methyltransferase (BRENDA)
Reaction: Trimethylsulfonium + tetrahydrofolate = Dimethylsulfide + 5-methyltetrahydrofolate
Class: Transferases > Transferring one-carbon groups > Methyltransferases
Synonyms: trimethylsulfonium-tetrahydrofolate methyltransferase
KEGG pathways: One carbon pool by folate

Protein in Pseudomonas sp.: atypical pseudomonad with two lateral, subpolar flagellae [Wagner 1967]
Substrates and products in Pseudomonas sp.: S-adenosylmethionine and dimethyl-beta-propiothetin are not accepted as methyl donors [Wagner 1967]; trimethylsulfonium + tetrahydrofolate -> dimethylsulfide + 5-methyltetrahydrofolate [Wagner 1967]
Cofactors in Pseudomonas sp.: tetrahydrofolate [Wagner 1967]
Activators (+) in Pseudomonas sp.: 2-mercaptoethanol (reducing agent required for activity) [Wagner 1967]; ascorbate (can replace 2-mercaptoethanol, best reducing agent for reaction assay) [Wagner 1967]; homocysteine (can replace 2-mercaptoethanol) [Wagner 1967]
Inhibitors (-) in Pseudomonas sp.: 2-mercaptoethanol (inhibitory in excess) [Wagner 1967]
KM in Pseudomonas sp.: 1 mM for tetrahydrofolate [Wagner 1967]; 5.8 mM for Trimethylsulfonium [Wagner 1967]
Specific activity in Pseudomonas sp.: 0.007 µmol/min/mg (purified enzyme) [Wagner 1967]
Molecular weight in Pseudomonas sp.: 100000 Da (sucrose density gradient centrifugation) [Wagner 1967]
pH optimum in Pseudomonas sp.: 7.8 (broad optimum) [Wagner 1967]
Storage in Pseudomonas sp.: -20°C, 80% activity retained after 4 months [Wagner 1967]

References:
[Wagner 1967] Wagner, C.; Lusty, S.M.; Kung, H.; Rogers, N.L. Preparation and properties of trimethylsulfonium-tetrahydrofolate methyltransferase (1967), J. Biol. Chem., 242, 1287-1293.